Reaction: S-adenosyl-L-homocysteine + 8,12-diethyl-3-vinylbacteriochlorophyllide d = S-adenosyl-L-methionine + 8-ethyl-12-methyl-3-vinylbacteriochlorophyllide d
Mass and charge balanced.

The same reaction in each source database:
- MetaCyc: S-adenosyl-L-methionine + 8-ethyl-12-methyl-3-vinylbacteriochlorophyllide d => S-adenosyl-L-homocysteine + 8,12-diethyl-3-vinylbacteriochlorophyllide d + H+

Names: bacteriochlorophyllide d C-12(1)-methyltransferase
EC numbers: 2.1.1.331 (bacteriochlorophyllide d C-12(1)-methyltransferase)
Source identifiers: MetaCyc RXN-17430
MetaNetX MNXR151071
